Pathway figure: Metabolic pathways for the synthesis of free fatty acids, fatty acid derivatives, and triacylglycerols
Paper: Engineering yeast for tailored fatty acid profiles. Simon Kobalter, et al. Appl Microbiol Biotechnol. 2025 Apr 22;109(1). PMC12014800, F1
Candidate Homo sapiens genes, from OCR of the figure and alias matching: PPAT, GPAM, MBOAT2, CUX1, NPPA, REG3A, ASAP2, MRPS30, PAPOLA, PDAP1, TUSC2, ASAP1, DGAT1, PDP1, DLAT, DLD, PDHA1, PDHA2, PDHB, PDHX, PLA2G15, ACSS2, ACCS, ACACA, BMS1, ACACB, SAT1, ACLY, BRCA2, FANCD2, PSEN1, ACY1, ABCB7, FANCA, EPHX2

Caption: Metabolic pathways for the synthesis of free fatty acids, fatty acid derivatives, and triacylglycerols. Reactions that influence the FA profile of acyl-CoAs (blue), free fatty acids and derivatives (orange), and triacylglycerols and phospholipids (green) are labeled. Multiple reaction steps are denoted by dashed lines. Enzyme/gene abbreviations and precursor pathways are marked in bold. The turnover of acyl groups from acylated proteins and sphingolipids is not shown. Desaturases, elongases, acyltransferases, and lipases are ER or lipid body-associated (enzyme localization is not visualized for these enzymes). PPP, pentose phosphate pathway; PDH, pyruvate dehydrogenase; ACS, acetyl-CoA synthase; ACL, ATP-citrate lyase; ACC, acetyl-CoA carboxylase; FASI fatty acid synthase type I; FASII, fatty acid synthase type II; TE, thioesterase; mFAS, mammalian fatty acid synthase; FASI-TE, fatty acid synthase type I with integrated thioesterase; FAD, fatty acid desaturases; ELO, fatty acid elongases (and auxiliary enzymes); ASAT, Acyl-CoA:sterol acyltransferase; FAA, acyl-CoA synthetase; DE, derivatizing enzymes; SEH, sterol ester hydrolase; TGL, triacylglycerol lipases; PL, phospholipid lipases; GPAT, glycerol- 3-phosphate acyltransferase; LPAAT, lysophosphatidic acid acyltransferase; PAP, phosphatidic acid phosphatase; DGAT, diacylglycerol acyltransferase; CDS, CDP-diglyceride synthetase; PDAT, phospholipid:diacylglycerol acyltransferase
